microRNA: hsa-miR-5694
Species: Homo sapiens
Database: miRTarBase
Content: experimentally tested microRNA to target interactions; genes are those of the organism named

Weak evidence from HITS-CLIP, PMID 19536157 (2):
- SLC22A12 (solute carrier family 22 member 12)
- SYNRG (synergin gamma)

Weak evidence from HITS-CLIP, PMID 23313552 (6):
CDC50A, MRNIP, PLXNA3, POU2F3, RTL8C, ZMYM1

Weak evidence from HITS-CLIP, PMID 23706177 (1):
SLC11A2

Weak evidence from HITS-CLIP, PMID 23824327 (8):
HAUS3, KCNJ12, KLLN, SH3TC2, TASOR, UQCRQ, VEGFA, ZNF610

Weak evidence from HITS-CLIP, PMID 24906430 (1):
- TBC1D24 (TBC1 domain family member 24)

Weak evidence from PAR-CLIP, PMID 20371350 (6):
ATXN3, GTPBP3, MSH6, PCDH11X, PTMA, TWF1

Weak evidence from PAR-CLIP, PMID 21572407 (11):
FBXW7 GABPB1 GOSR1 PCDH11Y PCTP RAB5C SAR1A SFPQ SRSF7 TAF13 ZFP37

Weak evidence from PAR-CLIP, PMID 22012620 (7):
ANTXR2, CBR1, RNF152, UBE2D4, VCAM1, ZNF675, ZNF699

Weak evidence from PAR-CLIP, PMID 22100165 (2):
SSH3, PLET1

Weak evidence from PAR-CLIP, PMID 22291592 (1):
APOL2

Weak evidence from PAR-CLIP, PMID 23446348 (2):
- MSL1 (MSL complex subunit 1)
- FNBP1L (formin binding protein 1 like)

Weak evidence from PAR-CLIP, PMID 23592263 (12):
ACOT9, B2M, CCNF, CDKN1B, CREBRF, CXCL16, FADS6, IER2, MORN4, TFDP2, ZNF385A, ZNF587

Weak evidence from PAR-CLIP, PMID 24398324 (3):
CHEK2, POLD3, UBN2

Weak evidence from PAR-CLIP, PMID 26701625 (11):
- CAPZB (capping actin protein of muscle Z-line subunit beta)
- DYRK3 (dual specificity tyrosine phosphorylation regulated kinase 3)
- FAT3 (FAT atypical cadherin 3)
- IGF2R (insulin like growth factor 2 receptor)
- MYO18A (myosin XVIIIA)
- NONO (non-POU domain containing octamer binding)
- PAPOLG (poly(A) polymerase gamma)
- RBM28 (RNA binding motif protein 28)
- TSPAN31 (tetraspanin 31)
- ZNF560 (zinc finger protein 560)
- ZNF570 (zinc finger protein 570)

Weak evidence from PAR-CLIP, PMID 27292025 (49):
ANGPT4, AQP6, C6orf132, CA6, CBFA2T2, CDK9, COLCA1, CYP4F3, DCPH1, DDX52, DENND6B, DHODH, DNTTIP2, FBXO48, FCRL2, GABPB2, HACE1, HECW2, HFE, IMP4, KLF10, LAMC3, LAX1, LIPG, LPIN3,
NECAB3, PAK2, PDK1, PDZD8, PLEKHG2, PRXL2C, RPL7L1, SACK1F, SIRT3, SLC27A4, SNTB2, STK32A, TACO1, TBX20, TMED4, TMEM170A, TRIM45, TRMT112, UQCR11, ZDHHC24, ZNF460, ZNF585A, ZNF607, ZNF844
